One subsystem of Haecon_GEMv05, a genome-scale metabolic model of Haemonchus contortus: 18 reactions and 6 genes.

1. MAR01174, EC 2.3.1.16, 1.1.1.211
   3-oxo-10(R)-hydroxy-octadeca-(6E,8E,12Z)-trienoate + CoA => 8(R)-hydroxy-hexadeca-(4E,6E,10Z)-trienoate + acetyl-CoA  (mitochondria)
   Genes: V3C99_000507 and V3C99_002456 and V3C99_005832
   Evidence: PMID 11356170

2. MAR01175, EC 1.3.3.6
   8(R)-hydroxy-hexadeca-(4E,6E,10Z)-trienoate + O2 => 8(R)-hydroxy-hexadeca-(2E,4E,6E,10Z)-tetraenoate + H2O2  (mitochondria)
   Genes: V3C99_004769
   Evidence: PMID 11356170

3. MAR01221, EC 2.3.1.16, 1.1.1.211
   3-oxo-8(S)-hydroxy-hexadeca-(6E,10Z)-dienoate + CoA <=> 6(S)-hydroxy-tetradeca-(4E,8Z)-dienoate + acetyl-CoA  (mitochondria)
   Genes: V3C99_000507 and V3C99_002456 and V3C99_005832
   Evidence: PMID 11356170

4. MAR01223, EC 1.3.3.6
   6(S)-hydroxy-tetradeca-(4E,8Z)-dienoate + O2 => 6(S)-hydroxy-tetradeca-(2E,4E,8Z)-trienoate + H2O2  (mitochondria)
   Genes: V3C99_004769
   Evidence: PMID 11356170

5. MAR01177, EC 4.2.1.17
   8(R)-hydroxy-hexadeca-(2E,6E,10Z)-trienoate + H2O => 3(S),8(R)-dihydroxy-(6E,10Z)-hexadecadienoate  (mitochondria)
   Genes: V3C99_005832
   Evidence: PMID 11356170

6. MAR01178, EC 1.1.1.35, 1.1.1.211
   3(S),8(R)-dihydroxy-(6E,10Z)-hexadecadienoate + NAD+ => 3-oxo-8(R)-hydroxy-hexadeca-(6E,10Z)-dienoate + H+ + NADH  (mitochondria)
   Genes: V3C99_005832 and V3C99_009075 and V3C99_018939
   Evidence: PMID 11356170

7. MAR01179, EC 2.3.1.16, 1.1.1.211
   3-oxo-8(R)-hydroxy-hexadeca-(6E,10Z)-dienoate + CoA => 6(R)-hydroxy-tetradeca-(4E,8Z)-dienoate + acetyl-CoA  (mitochondria)
   Genes: V3C99_000507 and V3C99_002456 and V3C99_005832
   Evidence: PMID 11356170

8. MAR01180, EC 1.3.3.6
   6(R)-hydroxy-tetradeca-(4E,8Z)-dienoate + O2 => 6(R)-hydroxy-tetradeca-(2E,4E,8Z)-trienoate + H2O2  (mitochondria)
   Genes: V3C99_004769
   Evidence: PMID 11356170

9. MAR01182, EC 4.2.1.17
   6(R)-hydroxy-tetradeca-(2E,8Z)-dienoate + H2O => 3(S),6(R)-dihydroxy-tetradec-(8Z)-enoate  (mitochondria)
   Genes: V3C99_005832
   Evidence: PMID 11356170

10. MAR01183, EC 1.1.1.35, 1.1.1.211
   3(S),6(R)-dihydroxy-tetradec-(8Z)-enoate + NAD+ => 3-oxo-6(R)-hydroxy-tetradec-8-cis-enoate + H+ + NADH  (mitochondria)
   Genes: V3C99_005832 and V3C99_009075 and V3C99_018939
   Evidence: PMID 11356170

11. MAR01184, EC 2.3.1.16, 1.1.1.211
   3-oxo-6(R)-hydroxy-tetradec-8-cis-enoate + CoA => 4(R)-hydroxy-dodec-(6Z)-enoate + acetyl-CoA  (mitochondria)
   Genes: V3C99_000507 and V3C99_002456 and V3C99_005832
   Evidence: PMID 11356170

12. MAR01216, EC 2.3.1.16, 1.1.1.211
   3-oxo-10(S)-hydroxy-octadeca-(6E,8E,12Z)-trienoate + CoA => 8(S)-hydroxy-hexadeca-(4E,6E,10Z)-trienoate + acetyl-CoA  (mitochondria)
   Genes: V3C99_000507 and V3C99_002456 and V3C99_005832
   Evidence: PMID 11356170

13. MAR01217, EC 1.3.3.6
   8(S)-hydroxy-hexadeca-(4E,6E,10Z)-trienoate + O2 => 8(S)-hydroxy-hexadeca-(2E,4E,6E,10Z)-tetraenoate + H2O2  (mitochondria)
   Genes: V3C99_004769
   Evidence: PMID 11356170

14. MAR01219, EC 4.2.1.17
   3(S),8(S)-dihydroxy-(6E,10Z)-hexadecadienoate <=> 8(S)-hydroxy-hexadeca-(2E,6E,10Z)-trienoate + H2O  (mitochondria)
   Genes: V3C99_005832
   Evidence: PMID 11356170

15. MAR01220, EC 1.1.1.35, 1.1.1.211
   3(S),8(S)-dihydroxy-(6E,10Z)-hexadecadienoate + NAD+ <=> 3-oxo-8(S)-hydroxy-hexadeca-(6E,10Z)-dienoate + H+ + NADH  (mitochondria)
   Genes: V3C99_005832 and V3C99_009075 and V3C99_018939
   Evidence: PMID 11356170

16. MAR01224, EC 4.2.1.17
   6(S)-hydroxy-tetradeca-(2E,8Z)-dienoate + H2O => 3(S),6(S)-dihydroxy-tetradec-(8Z)-enoate  (mitochondria)
   Genes: V3C99_005832
   Evidence: PMID 11356170

17. MAR01225, EC 1.1.1.35, 1.1.1.211
   3(S),6(S)-dihydroxy-tetradec-(8Z)-enoate + NAD+ => 3-oxo-6(S)-hydroxy-tetradec-(8Z)-enoate + H+ + NADH  (mitochondria)
   Genes: V3C99_005832 and V3C99_009075 and V3C99_018939
   Evidence: PMID 11356170

18. MAR01226, EC 2.3.1.16, 1.1.1.211
   3-oxo-6(S)-hydroxy-tetradec-(8Z)-enoate + CoA => 4(S)-hydroxy-dodec-(6Z)-enoate + acetyl-CoA  (mitochondria)
   Genes: V3C99_000507 and V3C99_002456 and V3C99_005832
   Evidence: PMID 11356170

Subsystem: Beta oxidation of poly-unsaturated fatty acids (mitochondrial)